# SLC18A1
Organism: Homo sapiens
Identifier: P54219
Protein name: Chromaffin granule amine transporter

Regulation collected from pathway and interaction resources:
1. Signalling regulators without a cited paper, each inhibits SLC18A1: PDCD1, SNCA, SPATA2 [KEGG]
2. FOXP3 (Forkhead box protein P3) regulates transcription of SLC18A1 [HTRIdb; PMID 20554955]

Intercellular roles and location: extracellular, intracellular, receptor, transmembrane, transporter